Reaction: 2-oxoglutarate + H(+) + L-glutamine + NADPH = NADP(+) + 2 L-glutamate
Mass and charge balanced.
Compounds:
- 2-oxoglutarate (MNXM1368744; chebi:16810), C5H4O5, charge -2, SMILES O=C([O-])CCC(=O)C(=O)[O-]
- H(+) (MNXM1; mnx:PROTON), H, charge 1, SMILES [H+]
- L-glutamine (MNXM37; chebi:58359), C5H10N2O3, charge 0, SMILES NC(=O)CC[C@H]([NH3+])C(=O)[O-]
- NADPH (MNXM738702; chebi:57783), C21H26N7O17P3, charge -4, SMILES NC(=O)C1=CN([C@@H]2O[C@H](COP(=O)([O-])OP(=O)([O-])OC[C@H]3O[C@@H](N4C=NC5=C4N=CN=C5N)[C@H](OP(=O)([O-])[O-])[C@@H]3O)[C@@H](O)[C@H]2O)C=CC1
- NADP(+) (MNXM5; chebi:58349), C21H25N7O17P3, charge -3, SMILES NC(=O)C1=CC=C[N+]([C@@H]2O[C@H](COP(=O)([O-])OP(=O)([O-])OC[C@H]3O[C@@H](N4C=NC5=C4N=CN=C5N)[C@H](OP(=O)([O-])[O-])[C@@H]3O)[C@@H](O)[C@H]2O)=C1
- L-glutamate (MNXM741173; chebi:29985), C5H8NO4, charge -1, SMILES [NH3+][C@@H](CCC(=O)[O-])C(=O)[O-]

The same reaction in each source database:
- BiGG: 2 L-Glutamate + Nicotinamide adenine dinucleotide phosphate = 2-Oxoglutarate + L-Glutamine + H+ + Nicotinamide adenine dinucleotide phosphate - reduced
- KEGG: 2 L-Glutamate + NADP+ <=> L-Glutamine + 2-Oxoglutarate + NADPH + H+
- MetaCyc: 2 L-glutamate + NADP+ <= L-glutamine + 2-oxoglutarate + NADPH + H+
- Rhea: 2 L-glutamate + NADP(+) = L-glutamine + 2-oxoglutarate + NADPH + H(+)
- SABIO-RK: 2 L-Glutamate + NADP+ = H+ + L-Glutamine + NADPH + 2-Oxoglutarate
- ModelSEED: NADP + 2 L-Glutamate = NADPH + 2-Oxoglutarate + L-Glutamine + H+
- ModelSEED: NADPH + 2-Oxoglutarate + H+ + Glutamine = NADP + 2 L-Glutamate
- VMH: Nicotinamide adenine dinucleotide phosphate + 2 L-glutamate => Nicotinamide adenine dinucleotide phosphate - reduced + h + 2-Oxoglutarate + L-glutamine
- VMH: Nicotinamide adenine dinucleotide phosphate - reduced + h + 2-Oxoglutarate + L-glutamine => Nicotinamide adenine dinucleotide phosphate + 2 L-glutamate

Names: Glutamate synthase (NADPH); L-glutamate:NADP+ oxidoreductase (transaminating); L-Glutamate:NADP+ oxidoreductase (transaminating); GOGAT; L-glutamate synthase; L-glutamate synthetase; L-glutamine:2-oxoglutarate aminotransferase, NADPH oxidizing; NADPH-dependent glutamate synthase; NADPH-glutamate synthase; NADPH-linked glutamate synthase; R00114; glutamate (reduced nicotinamide adenine dinucleotide phosphate) synthase; glutamate synthase (NADPH); glutamate synthase (NADPH) large chain; glutamate synthase (NADPH) small chain; glutamate synthetase (NADP); glutamine amide-2-oxoglutarate aminotransferase (oxidoreductase, NADP); glutamine-ketoglutaric aminotransferase; GLUTAMATESYN-RXN.d; Glutamate Synthase; JM_Cre_321
EC numbers: 1.4.1.13 (glutamate synthase (NADPH))
Source identifiers: BiGG GLUS_nadph, BiGG GLUSy, KEGG R00114, MetaCyc GLUTAMATESYN-RXN, Rhea 15501, SABIO-RK 694, ModelSEED rxn00085, ModelSEED rxn27889, ModelSEED rxn33967, VMH GLUOX, VMH GLUSy
MetaNetX MNXR100291
